coenzyme B/coenzyme M regeneration II (ferredoxin-dependent)

Organisms with evidence: Methanosarcina acetivorans C2A
Source: MetaCyc

Identifier: PWY-7865
Synonyms: CoB/CoM regeneration II; CoB-CoM heterodisulfide reduction II; coenzyme B-coenzyme M heterodisulfide reduction II
Pathway class: Coenzyme B/Coenzyme M Regeneration
Expected taxonomic range: Methanopyri; Methanobacteria; Methanococci; Methanomicrobia

Reactions in order:
1. coenzyme B + coenzyme M + 2 oxidized ferredoxin [iron-sulfur] cluster <=> CoB-CoM heterodisulfide + 2 reduced ferredoxin [iron-sulfur] cluster + 2 H+ (EC 1.8.7.3; RXN-18520)
   enzyme: ferredoxin:CoB—CoM heterosulfide reductase [Methanosarcina acetivorans C2A], encoded by HdrC1 (MA_3127) + hdrB1 (MA_3126) + hdrA1 (MA_3128); cofactors: a [4Fe-4S] iron-sulfur cluster
   enzyme: ferredoxin:CoB-CoM heterodisulfide reductase [Methanosarcina acetivorans C2A], encoded by hdrC2 (MA_4236) + hdrB2 (MA_4237) + hdrA2 (MA_2868); cofactors: FAD, a [4Fe-4S] iron-sulfur cluster

Genes (6): HdrC1, hdrB1, hdrA1, hdrC2, hdrB2, hdrA2
